COL6A4P1 (Homo sapiens): relations recorded in Comparative Toxicogenomics Database

COL6A4P1 is affected by aflatoxin B1 [PMID 27153756].